A KEGG ortholog group

[Functional classification]
- KEGG Orthology (KO) > Brite Hierarchies > Protein families: signaling and cellular processes > Transporters
- Transporters > Other transporters > Pores ion channels

Name of this ortholog: outer membrane protein, multidrug efflux system
KEGG ortholog K18904
Symbol: nodT, ameC

[Genes in model organisms]
- Pseudomonas aeruginosa PAO1: PA2837

[Cross-references]
- COG: COG1538
- TC: 1.B.17.3.8

[References]
- Peng WT and Nester EW. Characterization of a putative RND-type efflux system in Agrobacterium tumefaciens. Gene 270:245-52 (2001) PMID:11404022
- Hernandez-Mendoza A et al. Diminished redundancy of outer membrane factor proteins in rhizobiales: a nodT homolog is essential for free-living Rhizobium etli. J Mol Microbiol Biotechnol 13:22-34 (2007) PMID:17693710
